# sodium
Organism: Homo sapiens
Source: Almen2009, functional category of intercellular communication
Parent category: ion channel

Members (8):
1. SCN11A, SCN1A, SCN2A, SCN3A, SCN4A, SCN5A, SCN7A, SCN8A